FR900359
Apostichopus japonicus, Comparative Toxicogenomics Database, MeSH C000607068

Interactions in context:
- FR900359 inhibits the reaction [[Estradiol results in increased activity of GPER1 protein] which results in increased phosphorylation of MAPK1 protein] (PMID 37372083)
- FR900359 inhibits the reaction [[Estradiol results in increased activity of GPER1 protein] which results in increased phosphorylation of MAPK3 protein] (PMID 37372083)
